Caption: The intestinal stem cells are at the bottom of the crypt. These cells give rise to transit amplifying cells. During their differentiation, these cells migrate along the crypt, reaching the surface. Intestine stem cells regulation, as well as the proliferation and differentiation processes, are mediated by signals which come from the surrounding mesenchymal cells. At the bottom of the crypt, are expressed genes (Wnt, R-spondin, EGF) that regulate the cell cycle, and the intestine stem cells and progenitors increase, despite the genes inducing apoptosis being downregulated. The bone morphogenetic protein (BMP) pathways are expressed on the top of the crypt. In the meantime, BMP antagonists (noggin, gremlin, and chordin-like 1) are expressed, at the bottom of the crypt, by stromal cells. R-spondin is a protein that promotes the canonical Wnt/β-catenin pathway signaling. Adapted from Audrey [,,]. ECM—extracellular matrix; EGF—Epidermal growth factor; Wnt—Wingless and Int-1.
Paper: Mechanobiology of Colorectal Cancer. Maria Manuela Brás, et al. Cancers (Basel). 2022 Apr;14(8):1945. PMC9028036, F2
Pathway figure: Mechanobiology of Colorectal Cancer
